Tmem33: innate immunity interactions
Curated in InnateDB. Organism: Mus musculus.

- Eed interacts with Tmem33 (physical association). coimmunoprecipitation, stem cell, embryo, PMID 24457600; affinity chromatography technology, PMID 24457600